Beta1 adrenergic receptor signaling pathway
Source: PANTHER, through Pathway Commons. Organism: Homo sapiens.
Genes (33): ADCY1, ADCY2, ADCY3, ADCY4, ADCY5, ADCY6, ADCY7, ADCY8, ADCY9, ADRB1, GNAL, GNB1, GNB2, GNB3, GNB4, GNB5, GNG10, GNG12, GNG2, GNG3, GNG4, GNG5, GNG7, GNG8, GNGT2, PRKACA, PRKACB, PRKACG, PRKAR1A, PRKAR1B, PRKAR2A, PRKAR2B, PRKX
Small molecules (4): 3',5'-cyclic AMP; ATP(4-); GTP(4-); adrenaline
The pairs below are inferred automatically from reactions and complexes. Any citations are for those, not for the pair itself.

Binary relations derived from the pathway's reactions:
3',5'-cyclic AMP affects PRKACA [PMID 17369818, 18784251, 18799465]; PRKACB [PMID 17369818, 18784251]; PRKACG, PRKAR2A, PRKAR2B, PRKX.
adrenaline affects ADRB1, GNAL, GNB1, GNB2, GNB3, GNB4, GNB5, GNG10, GNG12, GNG2, GNG3, GNG4, GNG5, GNG7, GNG8, GNGT2.
GTP(4-) affects ADCY2, ADCY7.
Each of ADCY1, ADCY2, ADCY4, ADCY5, ADCY6, ADCY7, ADCY8, ADCY9 changes the state of PRKACA, PRKACB, PRKACG [PMID 1677768, 2001286, 2114169, 3104109, 6328915, 7589461 and 20 more]; PRKAR1A, PRKAR1B, PRKAR2A, PRKAR2B [PMID 1677768, 2001286, 2114169, 3104109, 6328915, 7589461 and 23 more].
ADCY3 changes the state of PRKACA, PRKACB, PRKACG [PMID 1677768, 2001286, 2114169, 3104109, 6328915, 7589461 and 21 more]; PRKAR1A, PRKAR1B, PRKAR2A, PRKAR2B [PMID 1677768, 2001286, 2114169, 3104109, 6328915, 7589461 and 24 more].
GNAL changes the state of ADCY2, ADCY7 [PMID 1319997, 10578131].
Each of GNB1, GNB2, GNB3, GNB4, GNB5, GNG10, GNG12, GNG2, GNG3, GNG4, GNG5, GNG7, GNG8, GNGT2 changes the state of ADCY2, ADCY7.
ATP(4-) is consumed under control of ADCY1, ADCY4, ADCY5, ADCY6, ADCY7, ADCY9 [PMID 1427768, 1677768, 2001286, 2114169, 3104109, 6328915 and 32 more]; ADCY2, ADCY8 [PMID 1677768, 2001286, 2114169, 3104109, 6328915, 7589461 and 19 more]; ADCY3 [PMID 1427768, 1677768, 2001286, 2114169, 3104109, 6328915 and 33 more].
ATP(4-) is used to produce 3',5'-cyclic AMP.
Each of ADCY1, ADCY2, ADCY3, ADCY4, ADCY6, ADCY7, ADCY8, ADCY9 controls production of 3',5'-cyclic AMP [PMID 7814360, 12834807, 14734786].
ADCY5 controls production of 3',5'-cyclic AMP [PMID 7814360, 12834807, 14734786, 15521361].
Found in complexes with one another: ADRB1, GNAL.
Found in complexes with one another: ADRB1, GNB1.
Found in complexes with one another: ADRB1, GNB2.
Found in complexes with one another: ADRB1, GNB3.
Found in complexes with one another: ADRB1, GNB4.
Found in complexes with one another: ADRB1, GNB5.
Found in complexes with one another: ADRB1, GNG10.
Found in complexes with one another: ADRB1, GNG12.
Found in complexes with one another: ADRB1, GNG2.
Found in complexes with one another: ADRB1, GNG3.
Found in complexes with one another: ADRB1, GNG4.
Found in complexes with one another: ADRB1, GNG5.
Found in complexes with one another: ADRB1, GNG7.
Found in complexes with one another: ADRB1, GNG8.
Found in complexes with one another: ADRB1, GNGT2.